SMAD2 mutation
KEGG variant 4087v2, Homo sapiens
Type: Loss of function
Gene: SMAD2  SMAD family member 2

## Variations
* mutations; OmimVar: 601366

## Networks
* TGFB signaling (nt06507)

## Diseases
* Loeys-Dietz syndrome (H00800)

## References
* Cannaerts E et al. Novel pathogenic SMAD2 variants in five families with arterial aneurysm and dissection: further delineation of the phenotype. J Med Genet 56:220-227 (2019) doi:10.1136/jmedgenet-2018-105304
